DUMP biosynthesis in Phocaeicola vulgatus (strain ATCC 8482 / DSM 1447 / JCM 5826 / CCUG 4940 / NBRC 14291 / NCTC 11154) (Bacteroides vulgatus)

Class: Pyrimidine metabolism

Sub-pathway: dUMP from dCTP (dUTP route)
Step 2 of 2: Deoxyuridine 5'-triphosphate nucleotidohydrolase, gene dut (BVU_1409), UniProt A6L083, EC 3.6.1.23
  dUTP + H2O = dUMP + diphosphate + H(+) [RHEA:10248]
  Cofactors: Mg(2+)
  Evidence for the pathway: by sequence model
